Reaction: 1-tetradecanoyl-2-hexadecanoyl-sn-glycerol-3-phosphate + ethanolamine = Phosphatidylethanolamine(14:0/16:0) + H2O
Not balanced or not checked.
Compounds:
- 1-tetradecanoyl-2-hexadecanoyl-sn-glycerol-3-phosphate (MNXM1093514; biggM:pa140160)
- ethanolamine (MNXM218; chebi:57603), C2H8NO, charge 1, SMILES [NH3+]CCO
- Phosphatidylethanolamine(14:0/16:0) (MNXM1093835; biggM:pe140160)
- H2O (WATER; mnx:WATER), H2O, charge 0, SMILES [H]O[H]

The same reaction in each source database:
- BiGG: Ethanolamine + H+ + 1-tetradecanoyl-2-hexadecanoyl-sn-glycerol-3-phosphate = H2O H2O + Phosphatidylethanolamine(14:0/16:0)

Names: Phospholipase D (14:0/16:0) (phosphatidylethanolamine)

Source identifiers: BiGG PLDPE_MYRS_PALM_c
MetaNetX MNXR162233
